IGFN1 (Homo sapiens): relations recorded in Comparative Toxicogenomics Database
Pathway Commons computed the links between genes from records about chemicals. Many just mean that two genes share a chemical or a treatment in the cited papers.

IGFN1 has its state changed by CXCL8 [PMID 25435355, 28238931]; HSPA1A [PMID 25435355, 31730894].
IGFN1 is affected by 4,4'-sulfonyldiphenol [PMID 30616060]; Aflatoxin B2 alpha [PMID 30157460]; Arsenic [PMID 25304211]; N(alpha)-methyl-L-tryptophan [PMID 31054353]; aristolochic acid A [PMID 33212167]; benzo[a]pyrene [PMID 25435355, 27901495]; benzo[e]pyrene [PMID 30157460]; dioxygen [PMID 26516004]; gold molecular entity [PMID 34973136]; methapyrilene [PMID 30157460]; rotenone [PMID 29955902]; sulforaphane [PMID 31838189]; tris(2-butoxyethyl) phosphate [PMID 29024780]; valproic acid [PMID 29154799].